An enzyme

Reaction
- Eliminative cleavage of (1->4)-beta-D-glucuronans to give oligosaccharides with 4-deoxy-beta-D-gluc-4-enuronosyl groups at their non-reducing ends. Complete degradation of glucuronans results in the formation of tetrasaccharides.

The enzyme described above: glucuronan lyase
EC 4.2.2.14
Class: Lyases > Carbon-oxygen lyases > Acting on polysaccharides
Systematic name: (1->4)-beta-D-glucuronan lyase
Also called: (1,4)-beta-D-glucuronan lyase

History
- EC 4.2.2.14 created 2000

References
- Michaud P et al. Identification of glucuronan lyase from a mutant strain of Rhizobium meliloti. Int J Biol Macromol 21:3-9 (1997) PMID:9283009
